conhydrinone (cpd28797) in ModelSEED biochemistry

formula C8H16NO, charge 0, mass 141.213

Formed in:
- H2O + H+ + gamma-Coniceine <=> H2 + conhydrinone (rxn28411)
Consumed in:
- H2 + conhydrinone <=> Conhydrine (rxn28412)